# Tetracenomycin C/8-demethyltetracenomycin C biosynthesis, tetracenomycin F2 => tetracenomycin C/8-demethyltetracenomycin C
KEGG module M00783
Class: Pathway modules > Biosynthesis of terpenoids and polyketides > Type II polyketide biosynthesis

Reaction steps:
Step 1: Tetracenomycin F2 => Tetracenomycin F1. Tetracenomycin F2 <=> Tetracenomycin F1 + H2O (R06699, EC 4.2.1.154); catalysed by tetracenomycin F2 cyclase (tcmI, K15968).
Step 2: Tetracenomycin F1 => Tetracenomycin D3. Tetracenomycin F1 + Oxygen <=> Tetracenomycin D3 + H2O (R06700, EC 1.13.12.21); catalysed by tetracenomycin F1 monooxygenase (tcmH, K15969).
Step 3: Tetracenomycin D3 => Tetracenomycin B3. Tetracenomycin D3 <=> Tetracenomycin B3 (R06701); catalysed by multifunctional cyclase / dehydratase / O-methyltransferase (tcmN, K15886).
Step 4: Tetracenomycin B3 => Tetracenomycin E. Tetracenomycin B3 <=> Tetracenomycin E (R06702); catalysed by 8-O-methyltransferase (tcmO, K15970).
Step 5: Tetracenomycin E => Tetracenomycin A2. Tetracenomycin E + S-Adenosyl-L-methionine <=> Tetracenomycin A2 + S-Adenosyl-L-homocysteine (R06703, EC 2.1.1.-); catalysed by O-methyltransferase (tcmP, elmP, K15971).
Step 6: Tetracenomycin A2 => Tetracenomycin C. Tetracenomycin A2 + 2 Oxygen + H2O + 2 NADPH + 2 H+ <=> Tetracenomycin C + 2 NADP+ + 2 H2O (R06704, EC 1.14.13.200); catalysed by tetracenomycin A2 monooxygenase-dioxygenase (tcmG, elmG, K15972).
Step 7: From the product of step 3: Tetracenomycin B3 => Tetracenomycin B2. S-Adenosyl-L-methionine + Tetracenomycin B3 <=> S-Adenosyl-L-homocysteine + Tetracenomycin B2 (R06713, EC 2.1.1.-); catalysed by O-methyltransferase (tcmP, elmP, K15971).
Step 8: Tetracenomycin B2 => 8-Demethyltetracenomycin C. Tetracenomycin B2 + 2 Oxygen + H2O + 2 NADPH + 2 H+ <=> 8-Demethyltetracenomycin C + 2 NADP+ + 2 H2O (R10954, EC 1.14.13.200); catalysed by tetracenomycin A2 monooxygenase-dioxygenase (tcmG, elmG, K15972).

Required orthologs, block by block:
Step 1: tetracenomycin F2 cyclase (tcmI, K15968)
Step 2: tetracenomycin F1 monooxygenase (tcmH, K15969)
Step 3: multifunctional cyclase / dehydratase / O-methyltransferase (tcmN, K15886)
Step 4: optionally 8-O-methyltransferase (tcmO, K15970)
Step 5: O-methyltransferase (tcmP, elmP, K15971)
Step 6: tetracenomycin A2 monooxygenase-dioxygenase (tcmG, elmG, K15972)

Logical definition:
K15968 K15969 K15886 -K15970 K15971 K15972

Pathways:
* Biosynthesis of type II polyketide products (map01057)
* Metabolic pathways (map01100)
* Biosynthesis of secondary metabolites (map01110)
